MNXR173676: methylsuccinyl-CoA:acceptor 2,3-oxidoreductase

Reaction: AH2 (MNXM1102421) + 2-methylfumaryl-CoA (MNXM1102866) = (2S)-methylsuccinyl-CoA (MNXM1105876) + A (MNXM35)
Not balanced or not checked.
Compounds:
- AH2 (MNXM1102421; seedM:cpd11610)
- 2-methylfumaryl-CoA (MNXM1102866; chebi:75635), C26H35N7O19P3S, charge -5, SMILES C/C(=C\C(=O)[O-])C(=O)SCCNC(=O)CCNC(=O)[C@H](O)C(C)(C)COP(=O)([O-])OP(=O)([O-])OC[C@H]1O[C@@H](N2C=NC3=C2N=CN=C3N)[C@H](O)[C@@H]1OP(=O)([O-])[O-]
- (2S)-methylsuccinyl-CoA (MNXM1105876; chebi:84866), C26H37N7O19P3S, charge -5, SMILES C[C@@H](CC(=O)[O-])C(=O)SCCNC(=O)CCNC(=O)[C@H](O)C(C)(C)COP(=O)([O-])OP(=O)([O-])OC[C@H]1O[C@@H](N2C=NC3=C2N=CN=C3N)[C@H](O)[C@@H]1OP(=O)([O-])[O-]
- A (MNXM35; chebi:13193), H4*, charge 0, SMILES [H][*]([H])([H])[H]

The same reaction in each source database:
- ModelSEED rxn16152 (methylsuccinyl-CoA:acceptor 2,3-oxidoreductase; R09293): A + (2S)-Methylsuccinyl-CoA = Mesaconyl-CoA + AH2
